EC 1.1.1.228: (+)-sabinol dehydrogenase (BRENDA)
Reaction: (+)-cis-Sabinol + NAD+ = (+)-Sabinone + NADH + H+
Class: Oxidoreductases > Acting on the CH-OH group of donors > With NAD+ or NADP+ as acceptor
Synonyms: (+)-cis-sabinol dehydrogenase, EC 1.1.1.182

Protein:
- sage; Salvia officinalis [Dehal 1987]
- tansy; Tanacetum vulgare [Dehal 1987]

Natural substrates and products:
- (+)-cis-sabinol + NAD+ -> (+)-sabinone + NADH (pathway in the biosynthesis of (-)-3-isothujone (sage) or (+)-3-thujone (tansy)); Salvia officinalis, Tanacetum vulgare [Dehal 1987]

Substrates and products:
- (+)-cis-sabinol + NAD+ -> (+)-sabinone + NADH; Salvia officinalis, Tanacetum vulgare [Dehal 1987]

Cofactors:
- flavin nucleotides are ineffective; Salvia officinalis, Tanacetum vulgare [Dehal 1987]
- NAD+; Salvia officinalis, Tanacetum vulgare [Dehal 1987]
- NADP+ (65-85% as effective as NAD+); Salvia officinalis, Tanacetum vulgare [Dehal 1987]

Source tissue:
- leaf epidermis (oil glands); Salvia officinalis, Tanacetum vulgare [Dehal 1987]

Molecular weight:
- 70000 Da (gel filtration); Tanacetum vulgare [Dehal 1987]
- 92000 Da (gel filtration); Salvia officinalis [Dehal 1987]

Stability:
- stable to lyophilization; Salvia officinalis, Tanacetum vulgare [Dehal 1987]

Storage:
- -40°C, lyophilized, under argon, stable for several months without deterioration; Salvia officinalis, Tanacetum vulgare [Dehal 1987]

Purification:
- partial; Salvia officinalis, Tanacetum vulgare [Dehal 1987]

References:
[Dehal 1987] Dehal, S.S.; Croteau, R. Metabolism of monoterpenes: Specificity of the dehydrogenases responsible for the biosynthesis of camphor, 3-thujone, and 3-isothujone (1987), Arch. Biochem. Biophys., 258, 287-291.